ModelSEED biochemistry: reactions without an EC number (Primary Database) (part 12 of 108)

21104 reactions.

delphinidin 3-O-(6''-O-malonyl)-beta-glucoside + UDP-GLUCOSE => UDP + H+ + Delphinidin 3-O-(6''-O-malonyl)-beta-glucoside-3'-O-beta-glucoside
  UDP-glucose:delphinidin 3-O-(6''-O-malonyl)-beta-D-glucoside 3'-O-glucosyltransferase, rxn24690; dG'0 -18.7 +/- 0.4 kcal/mol (eQuilibrator); MetaCyc RXN-8208; also called delphinidin 3-O-(6''-O-malonyl)-beta-glucoside 3'-O-glucosyltransferase
Delphinidin 3-O-(6''-O-malonyl)-beta-glucoside-3'-O-beta-glucoside + UDP-GLUCOSE => UDP + H+ + Ternatin C5
  UA3'5'GZ, rxn24692; dG'0 -19.5 +/- 0.4 kcal/mol (eQuilibrator); MetaCyc RXN-8209; also called UDP-glucose:anthocyanin 3',5'-O-glucosyltransferase; UDP-glucose:delphinidin 3-O-(6''-O-malonyl)-beta-D-glucoside 3'-O-glucosyltransferase; delphinidin-3-O-(6''-O-malonyl)-beta-glucoside-3'-O-beta-glucoside 5'-O-glucosyltransferase
17-O-Acetylnorajmaline <=> acetylajmaline
  RXN-8219.c, rxn24701; MetaCyc RXN-8219; not balanced as written (MI:C:1/H:3|CI:1)
17-O-Acetylnorajmaline <=> Norajmaline
  RXN-8220.c, rxn24702; MetaCyc RXN-8220; not balanced as written (MI:C:-2/H:-2/O:-1)
Norajmaline <=> Ajmaline
  RXN-8221.c, rxn24703; MetaCyc RXN-8221; not balanced as written (MI:C:1/H:3|CI:1)
acetylajmaline <=> Ajmaline
  RXN-8222.c, rxn24704; MetaCyc RXN-8222; not balanced as written (MI:C:-2/H:-2/O:-1)
Strictosidine aglycone <=> H2O + 4,21-Dehydrogeissoschizine
  RXN-8223.c, rxn24705; MetaCyc RXN-8223
4 H2O + O2 + 5 S <=> 4 H+ + Sulfite + 2 H2S + H2S2O3
  RXN-8226.c, rxn24706; MetaCyc RXN-8226
H2O2 + 2-Oxo-6-aminocaproate => H2O + CO2 + 5-Aminopentanoate
  RXN-8243.c, rxn24718; dG'0 -91.0 +/- 1.3 kcal/mol (Group contribution); MetaCyc RXN-8243; Rhea 31447, 31448, 31449, 31450
Nicotine => Nornicotine
  RXN-8248.v, rxn24719; KEGG R06738; MetaCyc RXN-8248; not balanced as written (MI:C:-1/H:-2); obsolete duplicate of rxn04569
Hygrine <=> UNKNOWN
  RXN-8251.c, rxn24721; MetaCyc RXN-8251; not balanced as written (CPDFORMERROR)
UNKNOWN <=> Tropinone
  RXN-8253.c, rxn24722; MetaCyc RXN-8253; not balanced as written (CPDFORMERROR)
Pseudotropine <=> UNKNOWN
  RXN-8258.c, rxn24724; MetaCyc RXN-8258; not balanced as written (CPDFORMERROR)
UNKNOWN <=> Calystegin A3
  RXN-8259.c, rxn24725; MetaCyc RXN-8259; not balanced as written (CPDFORMERROR)
NADH + O2 + 2 H+ + Carbon disulfide => H2O + NAD + H2S + Carbonyl sulfide
  RXN-8272.c, rxn24741; MetaCyc RXN-8272; not balanced as written (CI:-2)
2-(indole-3-yl)-4,5-dihydro-1,3-thiazole-4-carboxylic acid => CO2 + H+ + 3-thiazol-2'-yl-indole
  RXN-8275.c, rxn24742; MetaCyc RXN-8275; not balanced as written (CI:2)
2-(indole-3-yl)-4,5-dihydro-1,3-thiazole-4-carboxylic acid => CO2 + H+ + 3-thiazol-2'-yl-indole
  RXN-8275.v, rxn24743; MetaCyc RXN-8275; not balanced as written (CI:2); obsolete duplicate of rxn24742
3-(2-propenoic acid)-4,6-hydroxy cyclohexa-2,5-dienone => H2O + 3-(2-propenoic acid)-o-benzoquinone
  RXN-8333.c, rxn24823; MetaCyc RXN-8333
H2O + Esculetin => H+ + 3,4,6-trihydroxy-cis-cinnamate
  RXN-8335.c, rxn24825; MetaCyc RXN-8335
Gamma-linolenoyl-groups <=> 8,11,14-Icosatrienoate
  RXN-8345.c, rxn24835; MetaCyc RXN-8345; not balanced as written (MI:C:2/H:4/O:1/R:-1|CI:-1)
Gamma-linolenoyl-groups <=> 8,11,14-Icosatrienoate
  RXN-8345.r, rxn24836; MetaCyc RXN-8345; not balanced as written (MI:C:2/H:4/O:1/R:-1|CI:-1); obsolete duplicate of rxn24835
O2 + Linolenate + Donor-H2 <=> 2 H2O + Stearidonic acid + Acceptor
  RXN-8347.c, rxn24839; MetaCyc RXN-8347; not balanced as written (CPDFORMERROR)
eicosatetraenoate => Stearidonic acid
  RXN-8349.c, rxn24840; dG'0 -42.6 +/- 1.5 kcal/mol (dGPredictor); MetaCyc RXN-8349; not balanced as written (MI:C:2/H:4)
eicosatetraenoate => Stearidonic acid
  RXN-8349.r, rxn24841; dG'0 -42.6 +/- 1.5 kcal/mol (dGPredictor); MetaCyc RXN-8349; not balanced as written (MI:C:2/H:4); obsolete duplicate of rxn24840
Malonyl-CoA + 7-O-beta-D-glucosyl-7-hydroxyflavone <=> CoA + 7-hydroxyflavone 7-O-(6-malonyl-beta-D-glucoside)
  RXN-8356.c, rxn24851; dG'0 0.7 +/- 0.6 kcal/mol (eQuilibrator); MetaCyc RXN-8356
1-16:0-2-18:2-phosphatidylcholine <=> 2 H+ + 1-16:0-2-18:3-phosphatidylcholine
  RXN-8361.r, rxn24857; dG'0 2.0 +/- 0.5 kcal/mol (eQuilibrator); MetaCyc RXN-8361; not balanced as written (CI:2); obsolete duplicate of rxn22857
Tetrathionate => S + Trithionate
  RXN-8362.c, rxn24858; dG'0 -0.0 +/- 2.1 kcal/mol (dGPredictor); MetaCyc RXN-8362
Icosanoyl-CoA <=> 2 H+ + delta5-eicosenoyl-CoA
  RXN-8372.c, rxn24873; dG'0 2.0 +/- 0.5 kcal/mol (eQuilibrator); MetaCyc RXN-8372; not balanced as written (CI:2)
S + H2S <=> H+ + Polysulfides
  RXN-8380.c, rxn24874; MetaCyc RXN-8380; not balanced as written (CPDFORMERROR)
NADPH + O2 + H+ + Demethylsuberosin => H2O + NADP + Marmesin
  RXN-8383.c, rxn24877; MetaCyc RXN-8383
NADPH + O2 + H+ + Demethylsuberosin => H2O + NADP + Marmesin
  RXN-8383.r, rxn24878; MetaCyc RXN-8383; obsolete duplicate of rxn24877
NADPH + O2 + Ficusin => H2O + NADP + Bergaptol
  RXN-8387.c, rxn24880; MetaCyc RXN-8387
NADPH + O2 + Ficusin => H2O + NADP + Bergaptol
  RXN-8387.r, rxn24881; MetaCyc RXN-8387; obsolete duplicate of rxn24880
2 H+ + Malonyl-acyl-carrierprotein- + Delta4-hexadecenoyl-ACPs <=> CO2 + ACP + 3-oxo-petroselinoyl-ACPs
  RXN-8391.c, rxn24887; MetaCyc RXN-8391; not balanced as written (CI:-2)
2 H+ + Malonyl-acyl-carrierprotein- + Delta4-hexadecenoyl-ACPs <=> CO2 + ACP + 3-oxo-petroselinoyl-ACPs
  RXN-8391.d, rxn24888; MetaCyc RXN-8391; not balanced as written (CI:-2); obsolete duplicate of rxn24887
Oleate <=> 2 H+ + 18:2delta9cis,12trans
  RXN-8392.c, rxn24889; dG'0 2.0 +/- 0.5 kcal/mol (eQuilibrator); MetaCyc RXN-8392; not balanced as written (CI:2)
18:2delta9cis,12trans => 9-hydroxy-18:2delta10trans,12trans
  RXN-8393.c, rxn24890; MetaCyc RXN-8393; not balanced as written (MI:O:1)
Tetrachloromethane + Cu:PDTC <=> Cu:pyrimidine-2,6-bis(thiocarboxylate) radical + trichloromethyl radical
  RXN-8394.c, rxn24891; MetaCyc RXN-8394
Cu:pyrimidine-2,6-bis(thiocarboxylate) radical + trichloromethyl radical => trichloromethylthioester of Cu:pyrimidine-2,6-bis(thiocarboxylate)
  RXN-8395.c, rxn24892; MetaCyc RXN-8395
H2O + trichloromethylthioester of Cu:pyrimidine-2,6-bis(thiocarboxylate) <=> 2 H+ + Cl- + trichloromethanethiol + Cu:pyrimidine-2-thiocarboxylate, 6-carboxylate
  RXN-8396.c, rxn24893; MetaCyc RXN-8396
trichloromethanethiol <=> Cl- + carbon chlorosulfide
  RXN-8397.c, rxn24894; MetaCyc RXN-8397
H2S + carbon chlorosulfide => H+ + 2 Cl- + Carbon disulfide
  RXN-8398.c, rxn24895; MetaCyc RXN-8398
H2O + carbon chlorosulfide <=> 2 H+ + 2 Cl- + Carbonyl sulfide
  RXN-8399.c, rxn24896; MetaCyc RXN-8399
Tetrachloromethane + Donor-H2 <=> H+ + Cl- + Acceptor + trichloromethyl radical
  RXN-8401.c, rxn24897; MetaCyc RXN-8401; not balanced as written (CPDFORMERROR)
trichloromethyl radical + Donor-H2 <=> 2 H+ + Chloroform + Acceptor
  RXN-8402.c, rxn24898; MetaCyc RXN-8402; not balanced as written (CPDFORMERROR)
NADPH + H+ + Emodin <=> H2O + NADP + Chrysophanol
  RXN-8404.c, rxn24899; dG'0 -8.0 +/- 0.5 kcal/mol (eQuilibrator); MetaCyc RXN-8404
H2O + Tetrachloromethane + Cu:PDTC <=> 2 H+ + Cl- + trichloromethanethiol + Cu:pyrimidine-2-thiocarboxylate, 6-carboxylate
  RXN-8405.c, rxn24900; MetaCyc RXN-8405
trichloromethyl radical + Donor-H2 <=> 3 H+ + Cl- + Acceptor + dichlorocarbene
  RXN-8406.c, rxn24901; MetaCyc RXN-8406; not balanced as written (CPDFORMERROR)
H2O + dichlorocarbene <=> H+ + 2 Cl- + CO
  RXN-8407.c, rxn24902; MetaCyc RXN-8407
2 H2O + dichlorocarbene <=> Formate + 3 H+ + 2 Cl-
  RXN-8408.c, rxn24903; MetaCyc RXN-8408
Cl- + Methane => H+ + Methyl chloride
  RXN-8410.c, rxn24905; MetaCyc RXN-8410; not balanced as written (CI:-2)
Linoleate <=> 2 H+ + calendate
  RXN-8411.c, rxn24906; dG'0 0.8 +/- 0.6 kcal/mol (eQuilibrator); MetaCyc RXN-8411; not balanced as written (CI:2)
Linoleate <=> 2 H+ + Punicic acid
  RXN-8412.c, rxn24907; dG'0 0.8 +/- 0.6 kcal/mol (eQuilibrator); MetaCyc RXN-8412; not balanced as written (CI:2)
Linoleate <=> 2 H+ + alpha-Eleostearic acid
  RXN-8413.c, rxn24908; dG'0 0.8 +/- 0.6 kcal/mol (eQuilibrator); MetaCyc RXN-8413; not balanced as written (CI:2)
Linoleate <=> 2 H+ + alpha-Eleostearic acid
  RXN-8413.r, rxn24909; dG'0 0.8 +/- 0.6 kcal/mol (eQuilibrator); MetaCyc RXN-8413; not balanced as written (CI:2); obsolete duplicate of rxn24908
(-)-alpha-Cuprenene => 2 H+ + (-)-cuparene
  RXN-8427.c, rxn24916; MetaCyc RXN-8427; not balanced as written (CI:2)
2-O-alpha-D-galactopyranosyl-D-chiro-inositol + Galactosides <=> O-alpha-D-galactopyranosyl-(1->6)-O-alpha-D-galactopyranosyl-(1->2)-1D-chiro-inositol
  RXN-8436.c, rxn24922; MetaCyc RXN-8436; not balanced as written (MI:H:-1/O:-1/R:-1)
O-alpha-D-galactopyranosyl-(1->6)-O-alpha-D-galactopyranosyl-(1->2)-1D-chiro-inositol + Galactosides <=> fagopyritol B3
  RXN-8437.c, rxn24923; MetaCyc RXN-8437; not balanced as written (MI:H:-1/O:-1/R:-1)
O-alpha-D-galactopyranosyl-(1->3)-1D-chiro-inositol + Galactosides <=> O-alpha-D-galactopyranosyl-(1->6)-O-alpha-D-galactopyranosyl-(1->3)-1D-chiro-inositol
  RXN-8439.c, rxn24925; MetaCyc RXN-8439; not balanced as written (MI:H:-1/O:-1/R:-1)
O-alpha-D-galactopyranosyl-(1->6)-O-alpha-D-galactopyranosyl-(1->3)-1D-chiro-inositol + Galactosides <=> O-alpha-D-galactopyranosyl-(1->6)-O-alpha-D-galactopyranosyl-(1->6)-O-alpha-D-galactopyranosyl-(1->3)-1D-chiro-inositol
  RXN-8440.c, rxn24926; MetaCyc RXN-8440; not balanced as written (MI:H:-1/O:-1/R:-1)
9(S)-HPOD => H2O + 9,10-EOD
  RXN-8499.c, rxn24961; MetaCyc RXN-8499
10-oxo-9-hydroxy-12Z-octadecenoic acid => H2O + 9,10-EOD
  RXN-8501.c, rxn24962; MetaCyc RXN-8501
9(S)-HPOD => 9-Oxononanoic acid + (3Z)-nonenal
  RXN-8502.c, rxn24963; MetaCyc RXN-8502
NADPH + O2 + H+ + Abietol => H2O + NADP + abietadiene-diol
  abietadienol,NADPH:oxygen oxidoreductase (18-hydroxylating), rxn24967; MetaCyc RXN-8508; also called CYP720B1; PtAO; abietadienol hydroxylase
abietadiene-diol <=> H2O + Abietal
  abietadiene-diol hydrolase, rxn24968; MetaCyc RXN-8509
levopiramadiene-diol <=> H2O + levopimaradienal
  RXN-8516.c, rxn24973; MetaCyc RXN-8516
neoabietadiene-diol <=> H2O + neoabietadienal
  RXN-8521.c, rxn24978; MetaCyc RXN-8521
palustradiene-diol <=> H2O + Palustradienal
  RXN-8525.c, rxn24982; MetaCyc RXN-8525
Abietadiene + Acceptor <=> dehydroabietadiene + Donor-H2
  RXN-8530.c, rxn24986; MetaCyc RXN-8530; not balanced as written (CPDFORMERROR)
dehydroabietadiene-diol <=> H2O + dehydroabietadienal
  RXN-8533.c, rxn24989; MetaCyc RXN-8533
isopimara-7,15-diene-diol <=> H2O + Isopimaradienal
  RXN-8537.c, rxn24993; MetaCyc RXN-8537
Farnesyldiphosphate => PPi + (+)-beta-muurolene
  RXN-8596.c, rxn25023; MetaCyc RXN-8596
NADPH + O2 + H+ + (E,E)-geranyllinalool => 2 H2O + NADP + 4,8,12-trimethyl-1,3,7,11-tridecatetraene + 1-buten-3-one
  RXN-8620.c, rxn25038; KEGG R10562; MetaCyc RXN-8620
NAD + (S)-Propane-1,2-diol <=> NADH + H+ + Acetol
  RXN-8632.c, rxn25047; dG'0 6.4 +/- 0.3 kcal/mol (eQuilibrator); MetaCyc RXN-8632; Rhea 28667, 28668, 28669, 28670
(6E,8Z,11Z,14Z)-(5s)-5-hydroperoxycosa-6,8,11,14-tetraenoate => H2O + LTA4
  (6E,8Z,11Z,14Z)-(5S)-5-hydroperoxyicosa-6,8,11,14-tetraenoate dehydratase, rxn25054; MetaCyc RXN-8647; also called arachidonate:oxygen 5-oxidoreductase
O2 + 2-Oxoglutarate + Protein N6-methyl-L-lysine <=> CO2 + Succinate + Formaldehyde + Protein-L-lysine
  histone demethylase, rxn25057; MetaCyc RXN-8661; also called H3-K36-specific demethylase; JHDM1A; JmjC domain-containing histone demethylase 1A; [histone-H3]-lysine-36 demethylase; not balanced as written (MI:C:-1/N:-1/O:-1|CI:1)
NADPH + O2 + 2 H+ + 3-Hydroxy-Flavanones <=> H2O + NADP + 3-5-Dihydroxy-Flavanones
  3' hydroxy flavanone 5'-hydroxylase, rxn25061; MetaCyc RXN-8671; also called flavanone,NADPH:oxygen oxidoreductase; not balanced as written (MI:R:-1|CI:-1)
(+)-Pinoresinol <=> Pinoresinol
  RXN-8682.c, rxn25067; dG'0 0.0 +/- 0.0 kcal/mol (eQuilibrator); MetaCyc RXN-8682
3-aminomethylindole => L-Tryptophan
  RXN-8685.c, rxn25070; MetaCyc RXN-8685; not balanced as written (MI:C:-2/H:-1/O:-2|CI:1)
4 Pyruvate + 3 Cadaverine => 3 H2O + 4 L-Alanine + H+ + Aphylline
  RXN-8688.c, rxn25073; MetaCyc RXN-8688
4 Pyruvate + 3 Cadaverine => 3 H2O + 4 L-Alanine + H+ + Aphylline
  RXN-8688.d, rxn25074; MetaCyc RXN-8688; obsolete duplicate of rxn25073
Aphylline <=> Lupanine
  RXN-8692.c, rxn25075; dG'0 0.0 +/- 0.0 kcal/mol (eQuilibrator); MetaCyc RXN-8692
NADPH + O2 + H+ + Cyclohexane => H2O + NADP + Hexalin
  cyclohexane hydroxylase, rxn25079; MetaCyc RXN-8697
Caffeoyl-CoA + Serotonin <=> CoA + H+ + caffeic acid serotonin amide
  RXN-8709.c, rxn25094; dG'0 -6.6 +/- 0.5 kcal/mol (eQuilibrator); MetaCyc RXN-8709
Feruloyl-CoA + Serotonin <=> CoA + H+ + ferulic acid serotonin amide
  RXN-8710.c, rxn25095; dG'0 -5.4 +/- 0.6 kcal/mol (eQuilibrator); MetaCyc RXN-8710
Cinnamoyl-CoA + Serotonin <=> CoA + H+ + cinnamic acid serotonin amide
  RXN-8712.c, rxn25097; dG'0 -6.7 +/- 0.5 kcal/mol (eQuilibrator); MetaCyc RXN-8712
H2O + 4-Nitrocatechol <=> Nitrite + Hydroxyquinol
  RXN-8741.c, rxn25119; MetaCyc RXN-8741
3 H+ + 6,8-dihydroxypurine => H2O + HYXN
  RXN-8751.c, rxn25124; MetaCyc RXN-8751; not balanced as written (CI:2)
H2O + 6,8-dihydroxypurine => H+ + Urate
  RXN-8752.c, rxn25125; MetaCyc RXN-8752; not balanced as written (CI:2)
H2O + Purine => 3 H+ + 8-hydroxypurine
  RXN-8753.c, rxn25126; MetaCyc RXN-8753; not balanced as written (CI:2)
2 H+ + 6,8-dihydroxypurine => H2O + 8-hydroxypurine
  RXN-8754.c, rxn25127; dG'0 6.5 +/- 0.5 kcal/mol (eQuilibrator); MetaCyc RXN-8754; not balanced as written (CI:2)
H2O + Purine => 2 H+ + HYXN
  RXN-8755.c, rxn25128; MetaCyc RXN-8755; not balanced as written (CI:2)
H2O + 5-formyl-3-hydroxy-2-methylpyidine-4-carboxylate => 3 H+ + 3-Hydroxy-2-methylpyridine-4,5-dicarboxylate
  RXN-8756.c, rxn25129; dG'0 -22.4 +/- 0.6 kcal/mol (eQuilibrator); MetaCyc RXN-8756; not balanced as written (CI:2)
4-Pyridoxate => 2 H+ + 5-formyl-3-hydroxy-2-methylpyidine-4-carboxylate
  RXN-8757.c, rxn25130; dG'0 -6.6 +/- 0.5 kcal/mol (eQuilibrator); MetaCyc RXN-8757; not balanced as written (CI:2)
L-Sorbosone <=> L-sorbosone 2,6-lactone
  RXN-8779.c, rxn25141; dG'0 -2.6 +/- 0.3 kcal/mol (eQuilibrator); MetaCyc RXN-8779
L-Sorbosone <=> L-sorbosone 1,4-lactone
  RXN-8780.c, rxn25142; dG'0 -9.0 +/- 0.4 kcal/mol (eQuilibrator); MetaCyc RXN-8780
Acceptor + L-sorbosone 1,4-lactone <=> L-Ascorbate + H+ + Donor-H2
  RXN-8781.c, rxn25143; MetaCyc RXN-8781; not balanced as written (CPDFORMERROR)
Acceptor + L-sorbosone 1,4-lactone <=> L-Ascorbate + H+ + Donor-H2
  RXN-8781.p, rxn25144; MetaCyc RXN-8781; not balanced as written (CPDFORMERROR); obsolete duplicate of rxn25143
L-xylo-hex-3-ulono-1,4-lactone <=> L-Ascorbate + H+
  RXN-8784.c, rxn25147; MetaCyc RXN-8784
2 H+ + 3-Hydroxyethylchlorophyllide a <=> 2-desacetyl-2-hydroxyethyl bacteriochlorophyllide a,
  RXN-8786.c, rxn25148; MetaCyc RXN-8786; not balanced as written (CI:-2)
2-desacetyl-2-hydroxyethyl bacteriochlorophyllide a, <=> H+ + Bacteriochlorophyllide a
  RXN-8787.c, rxn25149; MetaCyc RXN-8787; not balanced as written (CI:2)
NADPH + H+ + geranylgeranyl-bacteriochlorophyll a <=> NADP + dihydrogeranylgeranyl-bacteriochlorophyll a
  RXN-8789.c, rxn25152; MetaCyc RXN-8789
NADPH + H+ + dihydrogeranylgeranyl-bacteriochlorophyll a <=> NADP + tetrahydrogeranylgeranyl-bacteriochlorophyll a
  RXN-8790.c, rxn25153; MetaCyc RXN-8790
NADPH + H+ + tetrahydrogeranylgeranyl-bacteriochlorophyll a <=> NADP + Bacterio-chlorophyll a
  RXN-8791.c, rxn25154; MetaCyc RXN-8791
H2O + ATP + H+ + Chlorophyllide <=> ADP + Phosphate + 3-Vinylbacteriochlorophyllide a
  RXN-8792.c, rxn25155; MetaCyc RXN-8792; not balanced as written (CI:-2)
H2O + 3-Vinylbacteriochlorophyllide a <=> 2-desacetyl-2-hydroxyethyl bacteriochlorophyllide a,
  RXN-8793.c, rxn25156; MetaCyc RXN-8793
NADPH + H+ + geranylgeranyl-bacteriopheophytin <=> NADP + dihydrogeranylgeranyl-bacteriopheophytin
  RXN-8794.c, rxn25157; MetaCyc RXN-8794
NADPH + H+ + dihydrogeranylgeranyl-bacteriopheophytin <=> NADP + tetrahydrogeranylgeranyl-bacteriopheophytin
  RXN-8795.c, rxn25158; MetaCyc RXN-8795
NADP + bacteriophaeophytin a => NADPH + H+ + tetrahydrogeranylgeranyl-bacteriopheophytin
  RXN-8796.c, rxn25159; MetaCyc RXN-8796
Phosphate + AMP <=> Adenine + Ribose 1,5-bisphosphate
  RXN-8800.c, rxn25163; dG'0 2.0 +/- 1.6 kcal/mol (dGPredictor); MetaCyc RXN-8800; Rhea 36975, 36976, 36977, 36978
H2O + O-Carbamoyl-deacetylcephalosporin C <=> 2 H+ + 7a-Hydroxy-o-carbamoyl-deacetylcephalosporin C
  RXN-8811.c, rxn25167; dG'0 -1.3 +/- 0.5 kcal/mol (eQuilibrator); MetaCyc RXN-8811; not balanced as written (CI:2)
NADH + O2 + H+ + 3-Nitrotoluene => NAD + Nitrite + 4-Methylcatechol
  RXN-8814.c, rxn25168; MetaCyc RXN-8814; Rhea 57772, 57773, 57774, 57775
O2 + 2 H+ + 2-Nitrotoluene => Nitrite + 3-Methylcatechol
  RXN-8819.c, rxn25170; MetaCyc RXN-8819; not balanced as written (CI:-2)
H2O + cis,cis-2,4-Dihydroxy-5-methyl-6-oxo-2,4-hexadienoate => Pyruvate + H+ + 3-Oxo-2-methylpropanoate
  RXN-8824.c, rxn25171; MetaCyc RXN-8824
NADH + O2 + H+ + 2,6-DNT => NAD + Nitrite + 3-methyl-4-nitrocatechol
  RXN-8825.c, rxn25172; MetaCyc RXN-8825; Rhea 57764, 57765, 57766, 57767
O2 + 3-methyl-4-nitrocatechol => H+ + 2-hydroxy-5-nitro-6-oxohepta-2,4-dienoate
  RXN-8826.c, rxn25173; MetaCyc RXN-8826
H2O + 2-hydroxy-5-nitro-6-oxohepta-2,4-dienoate => Acetate + H+ + 2-hydroxy-5-nitropenta-2,4-dienoate
  RXN-8827.c, rxn25174; MetaCyc RXN-8827
4 H+ + 4-Nitrotoluene => H2O + 4-hydroxylaminotoluene
  RXN-8828.c, rxn25175; MetaCyc RXN-8828; not balanced as written (CI:-4)
4-hydroxylaminotoluene <=> 2-amino-5-methylphenol
  RXN-8829.c, rxn25176; MetaCyc RXN-8829
2-amino-5-methyl-muconate semialdehyde => H2O + H+ + 5-methyl-picolinate
  RXN-8830.c, rxn25177; MetaCyc RXN-8830
H2O + NAD + 2-amino-5-methyl-muconate semialdehyde => NADH + 2 H+ + 2-amino-5-methyl-muconate
  RXN-8831.c, rxn25178; dG'0 -8.5 +/- 0.4 kcal/mol (eQuilibrator); MetaCyc RXN-8831
NADPH + H+ + 4-Chloronitrobenzene => H2O + NADP + 1-chloro-4-nitrosobenzene
  RXN-8833.c, rxn25180; MetaCyc RXN-18438, RXN-8833
NADPH + H+ + 1-chloro-4-nitrosobenzene <=> NADP + 1-chloro-4-hydroxylaminobenzene
  RXN-8834.c, rxn25181; MetaCyc RXN-8834
H2O + NAD + 2-amino-5-chloromuconate semialdehyde => NADH + 2 H+ + 2-amino-5-chloromuconate
  RXN-8837.c, rxn25184; dG'0 -8.5 +/- 0.4 kcal/mol (eQuilibrator); MetaCyc RXN-8837
H2O + 2-amino-5-chloromuconate <=> NH3 + 2-hydroxy-5-chloromuconate
  RXN-8838.c, rxn25185; dG'0 -2.7 +/- 0.6 kcal/mol (eQuilibrator); MetaCyc RXN-8838
H2O + o-Aminomuconate => NH3 + 2-Hydroxymuconate
  RXN-8839.c, rxn25186; dG'0 -2.8 +/- 0.6 kcal/mol (eQuilibrator); MetaCyc RXN-8839; Rhea 49460, 49461, 49462, 49463
H2O + 2-amino-5-methyl-muconate => NH3 + 2-Oxo-5-methyl-cis-muconate
  RXN-8840.c, rxn25187; MetaCyc RXN-8840
H2O + 2-oxo-4-hexenoate <=> 2 H+ + 2-oxo-4-hydroxyhexanoate
  RXN-8842.c, rxn25189; dG'0 -3.9 +/- 0.5 kcal/mol (eQuilibrator); MetaCyc RXN-8842; not balanced as written (CI:2)
2 H+ + 2-oxo-4-hydroxyhexanoate <=> Pyruvate + Propanal
  RXN-8843.c, rxn25190; dG'0 6.0 +/- 0.7 kcal/mol (eQuilibrator); MetaCyc RXN-8843; not balanced as written (CI:-2)
H2O + o-Aminomuconate => NH3 + (3Z)-2-oxohex-3-enedioate
  RXN-8845.c, rxn25192; dG'0 -6.6 +/- 0.6 kcal/mol (eQuilibrator); MetaCyc RXN-8845
H+ + o-Hydroxylaminobenzoate + NADH-P-OR-NOP <=> H2O + Anthranilate + NAD-P-OR-NOP
  RXN-8848.c, rxn25193; MetaCyc RXN-8848
Taxa-4(20),11(12)-dien-5alpha,13alpha-diol => Paclitaxel
  RXN-8861.c, rxn25199; MetaCyc RXN-8861; not balanced as written (MI:C:27/H:19/N:1/O:12)
5alpha-Acetoxytaxa-4(20),11(12)-dien-10beta-ol => 10-Deacetyl-2-debenzoylbaccatin III
  RXN-8865.c, rxn25200; KEGG R06319; MetaCyc RXN-8863, RXN-8865; Rhea 42496, 42497, 42498, 42499; not balanced as written (MI:H:-2/O:6); obsolete duplicate of rxn04192
beta-D-Galactopyranoside, (3beta)-solanid-5-en-3-yl + UDP-GLUCOSE <=> UDP + H+ + beta-solanine
  RXN-8880.c, rxn25205; dG'0 -2.1 +/- 0.5 kcal/mol (eQuilibrator); MetaCyc RXN-8880
UDP-L-rhamnose + beta-D-Glucopyranoside, (3beta)-solanid-5-en-3-yl <=> UDP + H+ + beta(1)-Chaconine
  RXN-8881.c, rxn25207; dG'0 -2.1 +/- 0.5 kcal/mol (eQuilibrator); MetaCyc RXN-8881
Dammarenediol II => ginsenoside Rd
  RXN-8886.c, rxn25212; MetaCyc RXN-8886; not balanced as written (MI:C:18/H:30/O:16)
NH4OH => H2O + NH3
  RXN-8888.c, rxn25215; dG'0 -56.7 +/- 1.0 kcal/mol (Group contribution); MetaCyc RXN-8888; BiGG NH4OHD, NH4OHDs; also called NH4OH dissociation; obsolete duplicate of rxn10772
Clavaminate => (3R,5R)-clavaldehyde
  RXN-8892.c, rxn25217; MetaCyc RXN-8892; not balanced as written (MI:H:-4/N:-1/O:1|CI:-1)
NADPH + H+ + (3R,5R)-clavaldehyde <=> NADP + Clavulanate
  RXN-8893.c, rxn25218; dG'0 -6.9 +/- 0.3 kcal/mol (eQuilibrator); MetaCyc RXN-8893
2 allylsulfenate => H2O + Allicin
  RXN-8900.c, rxn25220; MetaCyc RXN-8900
allylsulfenate + prop-2-enethial => Allicin
  RXN-8901.c, rxn25221; MetaCyc RXN-8901
4 prop-2-enethial <=> 2-vinyl-[4H]-1,3-dithin + 3-vinyl-[4H]-1,2-dithin
  RXN-8902.c, rxn25222; MetaCyc RXN-8902
H2O2 + 3-methylsulfinyl-L-alanine => H2O + O2 + Cysteine, S-methyl-
  RXN-8908.c, rxn25224; MetaCyc RXN-8908
2 1-propenylsulfenate => H2O + thiosulfinate
  RXN-8912.c, rxn25228; MetaCyc RXN-8912; Rhea 69352, 69353, 69354, 69355
H2O + O2 + 3-(Ethylthio)alanine <=> H2O2 + 3-(ethylsulfinyl)-L-alanine
  RXN-8915.c, rxn25229; MetaCyc RXN-8915
S-Allyl-L-cysteine => L-Cysteine + 1-Cyclopropene
  RXN-8918.c, rxn25231; MetaCyc RXN-8918
L-Cysteine + Bimethyl => 2 H+ + 3-(Ethylthio)alanine
  RXN-8919.c, rxn25232; MetaCyc RXN-8919; not balanced as written (CI:2)
Geranyl-hydroxybenzoate => CO2 + Geranylhy droquinone
  RXN-8921.c, rxn25234; MetaCyc RXN-8921; not balanced as written (MI:H:1/O:1|CI:1)
H2O + Deoxyshikonin <=> 2 H+ + Alkannin
  RXN-8924.c, rxn25236; MetaCyc RXN-8924; not balanced as written (CI:2)
3 H2O + H+ + Isobutyryl-CoA + 2 Malonyl-acyl-carrierprotein- <=> 4 O2 + CoA + 2 ACP + 8-Methyl-6-nonenoic acid
  RXN-8926.c, rxn25238; MetaCyc RXN-8926; not balanced as written (CI:-2)
Vanillylamine + 8-Methyl-6-nonenoic acid <=> H2O + Capsaicin
  RXN-8927.c, rxn25239; dG'0 0.3 +/- 0.4 kcal/mol (eQuilibrator); KEGG R09091; MetaCyc RXN-8927; obsolete duplicate of rxn15958
Farnesyldiphosphate => PPi + (Z,E)-alpha-farnesene
  RXN-8931.c, rxn25240; MetaCyc RXN-8931
O2 + 2 H+ + Simazine => H2O + Acetaldehyde + Deisopropylatrazine
  simazine hydrolase, rxn25241; MetaCyc RXN-8935; not balanced as written (CI:-2)
H2O + H+ + Hydroxyatrazine => 2,4-Dihydroxy-6-(N'-ethyl)amino-1,3,5-triazine + 2-Propanamine
  RXN-8938.c, rxn25244; MetaCyc RXN-8938
ATP + L-Glutamate + 2-Propanamine <=> ADP + Phosphate + H+ + GIPA
  RXN-8940.c, rxn25245; dG'0 -3.7 +/- 0.6 kcal/mol (eQuilibrator); MetaCyc RXN-8940; Rhea 21048, 21049, 21050, 21051
O2 + H+ + GIPA + NADH-P-OR-NOP <=> H2O + GALO + NAD-P-OR-NOP
  RXN-8941.c, rxn25246; MetaCyc RXN-8941
H2O + GALO <=> L-Glutamate + L-2-aminopropan-1-ol
  RXN-8942.c, rxn25249; dG'0 -3.9 +/- 0.7 kcal/mol (eQuilibrator); MetaCyc RXN-8942; Rhea 45768, 45769, 45770, 45771
L-2-aminopropan-1-ol + NAD-P-OR-NOP <=> H+ + L-2-aminopropionaldehyde + NADH-P-OR-NOP
  RXN-8943.c, rxn25250; MetaCyc RXN-8943
L-2-aminopropan-1-ol => NH3 + Propanal
  RXN-8944.c, rxn25253; dG'0 -6.7 +/- 0.8 kcal/mol (Group contribution); MetaCyc RXN-8944
H2O + L-2-aminopropionaldehyde + NAD-P-OR-NOP <=> L-Alanine + 2 H+ + NADH-P-OR-NOP
  RXN-8945.c, rxn25254; MetaCyc RXN-8945
H2O + Propanal + NAD-P-OR-NOP <=> 2 H+ + Propionate + NADH-P-OR-NOP
  RXN-8946.c, rxn25257; MetaCyc RXN-8946
(3S,5S)-Carbapenam-3-carboxylate <=> (3S,5R)-carbapenam
  RXN-8950.c, rxn25261; dG'0 0.0 +/- 0.0 kcal/mol (eQuilibrator); MetaCyc RXN-8950
(3S,5R)-carbapenam => 2 H+ + 1-Carbapen-2-em-3-carboxylic acid
  RXN-8952.c, rxn25262; dG'0 -14.8 +/- 0.7 kcal/mol (eQuilibrator); MetaCyc RXN-8952; not balanced as written (CI:2)
2-Oxoglutarate + 2 H+ + 4-amino-4,6-dideoxy-D-mannose => H2O + L-Glutamate + GDP-4-dehydro-D-rhamnose
  RXN-8953.c, rxn25263; MetaCyc RXN-8953; not balanced as written (MI:O:-1|CI:2)
2 H+ + GDP-4-dehydro-D-rhamnose <=> H2O + GDP-4-dehydro-3,6-dideoxymannose
  RXN-8954.c, rxn25264; MetaCyc RXN-8954; not balanced as written (CI:-2)
Ethylmalonyl-CoA <=> (2S)-Methylsuccinyl-CoA
  RXN-8958.c, rxn25268; dG'0 -0.0 +/- 0.0 kcal/mol (eQuilibrator); MetaCyc RXN-8958
(2S)-Methylsuccinyl-CoA <=> 2 H+ + Mesaconyl-CoA
  RXN-8959.c, rxn25269; dG'0 1.2 +/- 0.6 kcal/mol (eQuilibrator); MetaCyc RXN-8959; not balanced as written (CI:2)
(2R,3S)-beta-methylmalyl-CoA <=> Glyoxalate + Propionyl-CoA
  RXN-8961.c, rxn25271; MetaCyc RXN-8961
Succinyl-CoA + D-Citramalate <=> Succinate + (R)-citramalyl-CoA
  RXN-8966.c, rxn25272; dG'0 -1.1 +/- 0.6 kcal/mol (eQuilibrator); MetaCyc RXN-8966; Rhea 38279, 38280, 38281, 38282
ATP + NADPH + CoA + H+ + Hydracrylic acid <=> H2O + NADP + PPi + AMP + Propionyl-CoA
  propionyl-coA synthase, rxn25273; MetaCyc RXN-8968
2-methyl-trans-aconitate <=> cis-2-Methylaconitate
  2-methylaconitate isomerase, rxn25278; dG'0 -0.0 +/- 0.0 kcal/mol (eQuilibrator); MetaCyc RXN-8977; Rhea 37751, 37752, 37753, 37754
5-aminooctanal => H2O + H+ + gamma-Coniceine
  RXN-8981.c, rxn25280; MetaCyc RXN-8981
S-Adenosyl-L-methionine + Coniine <=> S-Adenosyl-homocysteine + H+ + (+)-N-Methylconiine
  RXN-8983.c, rxn25281; MetaCyc RXN-8983
2-Hydroxyethylphosphonate + Methylcobalamin <=> H+ + Vitamin B12r + 2-Hydroxypropylphosphonate
  RXN-9010.c, rxn25301; MetaCyc RXN-9010; not balanced as written (CI:1)
S-Adenosyl-L-methionine + Orcinol <=> S-Adenosyl-homocysteine + H+ + 3-methoxy 5 hydroxytoluene
  RXN-9017.c, rxn25308; MetaCyc RXN-9017
S-Adenosyl-L-methionine + 3-methoxy 5 hydroxytoluene <=> S-Adenosyl-homocysteine + H+ + 1,3-dimethoxy-5-methylbenzene
  RXN-9018.c, rxn25309; MetaCyc RXN-9018
S-Adenosyl-L-methionine + Phloroglucinol <=> S-Adenosyl-homocysteine + H+ + 3,5-Dihydroxyanisole
  RXN-9020.c, rxn25310; MetaCyc RXN-9020
S-Adenosyl-L-methionine + 3,5-Dihydroxyanisole <=> S-Adenosyl-homocysteine + H+ + 1-Hydroxy-3,5-dimethoxybenzene
  RXN-9021.c, rxn25311; MetaCyc RXN-9021
S-Adenosyl-L-methionine + 1-Hydroxy-3,5-dimethoxybenzene <=> S-Adenosyl-homocysteine + H+ + 1,3,5-trimethoxybenzene
  RXN-9022.c, rxn25312; MetaCyc RXN-9022
8-hydroxy-(+)-delta-cadinene => desoxyhemigossypol
  RXN-9046.c, rxn25324; MetaCyc RXN-9046; not balanced as written (MI:H:-8/O:2)
H2O + O2 + desoxyhemigossypol <=> H2O2 + Hemigossypol
  RXN-9047.c, rxn25325; MetaCyc RXN-9047
2 Hemigossypol => 2 H+ + Gossypol
  RXN-9048.c, rxn25326; MetaCyc RXN-9048; not balanced as written (CI:2)
(Hydroxymethylphenyl)succinyl-CoA + Acceptor <=> Benzoylsuccinyl-CoA + Donor-H2
  RXN-905.c, rxn25328; MetaCyc RXN-905; not balanced as written (CPDFORMERROR)
H2O + O2 + desoxyhemigossypol-6-methyl ether <=> H2O2 + hemigossypol-6-methyl ether
  RXN-9050.c, rxn25329; MetaCyc RXN-9050
2 hemigossypol-6-methyl ether => 2 H+ + gossypol-6,6'-dimethyl ether
  RXN-9051.c, rxn25330; MetaCyc RXN-9051; not balanced as written (CI:2)
7-hydroxy-4'5'-dimethoxyisoflavone => 2',7-dihydroxy-4',5'-dimethoxyisoflavone
  RXN-9053.c, rxn25332; MetaCyc RXN-9053; not balanced as written (MI:O:1)
S-Adenosyl-L-methionine + Calycosin => S-Adenosyl-homocysteine + 2',7-dihydroxy-4',5'-dimethoxyisoflavone
  RXN-9054.c, rxn25333; MetaCyc RXN-9054; not balanced as written (MI:H:-1/O:1|CI:-1)
S-Adenosyl-L-methionine + 2',7-dihydroxy-4',5'-dimethoxyisoflavone <=> S-Adenosyl-homocysteine + H+ + 7-Hydroxy-2',4',5'-trimethoxyisoflavone
  RXN-9056.c, rxn25334; MetaCyc RXN-9056
rot-2'-enonate => 9-Demethylmunduserone
  RXN-9058.c, rxn25335; MetaCyc RXN-9058; not balanced as written (MI:C:5/H:8)
rot-2'-enonate => 4'-hydroxy-rot-2'-enonate
  RXN-9059.c, rxn25336; MetaCyc RXN-9059; not balanced as written (MI:O:1)
rot-2'-enonate => 5'-hydroxy-rot-2'-enonate
  RXN-9060.c, rxn25337; MetaCyc RXN-9060; not balanced as written (MI:O:1)
rot-2'-enonate => 2 H+ + Rotenone
  RXN-9061.c, rxn25338; MetaCyc RXN-9061; not balanced as written (CI:2)
Rotenone => 3'-hydroxyrotenone
  RXN-9062.c, rxn25339; MetaCyc RXN-9062; not balanced as written (MI:O:1)
4'-hydroxy-rot-2'-enonate => 2 H+ + 3'-hydroxyrotenone
  RXN-9063.c, rxn25340; MetaCyc RXN-9063; not balanced as written (CI:2)
5'-hydroxy-rot-2'-enonate => 2 H+ + 3'-hydroxyrotenone
  RXN-9064.c, rxn25341; MetaCyc RXN-9064; not balanced as written (CI:2)
O2 + H+ + phenazine-1-carboxylic acid + NADH-P-OR-NOP <=> H2O + 1-phenazinecarboxylic acid, 2-hydroxy + NAD-P-OR-NOP
  RXN-9065.c, rxn25342; MetaCyc RXN-9065
H+ + 1-phenazinecarboxylic acid, 2-hydroxy => CO2 + 2-hydroxy-5,10-diazaanthracene
  RXN-9066.c, rxn25345; MetaCyc RXN-9066
2 H2O + L-lactide => 2 H+ + 2 L-Lactate
  RXN-9067.c, rxn25346; MetaCyc RXN-9067
O2 + 1,3,8-Trihydroxy-6-methylanthrone => H2O + Emodin
  RXN-9070.c, rxn25348; MetaCyc RXN-21589, RXN-9070; Rhea 64268, 64269, 64270, 64271; also called GedH; anthrone oxygenase
O2 + 2 1,3,8-Trihydroxy-6-methylanthrone => 2 H2O + emodin dianthrone
  RXN-9071.c, rxn25349; MetaCyc RXN-9071
O2 + emodin dianthrone <=> 2 H2O + 1,3,4,6,8,15-Hexahydroxy-10,13-dimethyl-dibenzo[a,o]perylene-7,16-dione
  RXN-9072.c, rxn25350; MetaCyc RXN-9072; not balanced as written (CI:-2)
1,3,4,6,8,15-Hexahydroxy-10,13-dimethyl-dibenzo[a,o]perylene-7,16-dione <=> 2 H+ + Hypericin
  RXN-9073.c, rxn25351; MetaCyc RXN-9073; not balanced as written (CI:2)
IAA-Val => 6-OH-IAA-Val
  RXN-9079.c, rxn25357; MetaCyc RXN-9079; not balanced as written (MI:O:1)
IAA-Phe => 6-OH-IAA-Phe
  RXN-9080.c, rxn25358; MetaCyc RXN-9080; not balanced as written (MI:O:1)
Isoorientin 2''-O-rhamnoside <=> H2O + 2-(3,4-dihydroxyphenyl)-5,7-dihydroxy-6-[4-hydroxy-6-methyl-5-oxo-3-(3,4,5-trihydroxy-6-methyloxan-2-yl)oxyoxan-2-yl]chromen-4-one
  RXN-9085.c, rxn25363; dG'0 -13.2 +/- 0.5 kcal/mol (eQuilibrator); MetaCyc RXN-9085
1-4-Dihydroxy-2-naphthoate => CO2 + H+ + 1,4-Naphthoquinone
  RXN-9098.c, rxn25368; MetaCyc RXN-9098; not balanced as written (CI:2)
1,4-Naphthoquinone => Juglone
  RXN-9099.c, rxn25369; MetaCyc RXN-9099; not balanced as written (MI:O:1)
1-4-Dihydroxy-2-naphthoate <=> Lawsone
  RXN-9103.c, rxn25374; MetaCyc RXN-9103; not balanced as written (MI:C:-1/H:-2/O:-1)
Alizarin => DMAPP + 1-4-Dihydroxy-2-naphthoate
  RXN-9105.c, rxn25376; MetaCyc RXN-9105; not balanced as written (MI:C:-2/H:-8/O:-7/P:-2|CI:4)
methylphoracetophenone => Malonyl-CoA
  RXN-9127.c, rxn25377; MetaCyc RXN-9127; not balanced as written (MI:C:-15/H:-23/N:-7/O:-15/P:-3/S:-1|CI:5)
2 methylphoracetophenone <=> 4 H+ + 2-acetyl-4-(3-acetyl-2,4,6-trihydroxy-5-methylphenyl)-3,5-dihydroxy-4-methylcyclohexa-2,5-dien-1-one
  RXN-9128.c, rxn25378; MetaCyc RXN-9128; not balanced as written (CI:2)
H+ + 2-acetyl-4-(3-acetyl-2,4,6-trihydroxy-5-methylphenyl)-3,5-dihydroxy-4-methylcyclohexa-2,5-dien-1-one => H2O + (S)-usnate
  RXN-9129.c, rxn25379; MetaCyc RXN-9129
2-indolinone-3-acetate => 3-OH-2-oxindole-3-acetate
  RXN-9130.c, rxn25380; MetaCyc RXN-9130; not balanced as written (MI:O:1)
3-OH-2-oxindole-3-acetate + Glucosylated-Glucose-Acceptors <=> Dioxindole-3-Acetyl-3-O-hexoses + Non-Glucosylated-Glucose-Acceptors
  RXN-9131.c, rxn25381; MetaCyc RXN-9131
DMAPP + Geranyldiphosphate + deoxycohumulone <=> 2 PPi + H+ + Hyperforin
  RXN-9135.c, rxn25382; MetaCyc RXN-9135
Sedoheptulose7-phosphate => Phosphate + 2-epi-5-epi-valiolone
  RXN-9140.c, rxn25385; MetaCyc RXN-9140; Rhea 44184, 44185, 44186, 44187
5-epi-valiolone => H2O + valienone
  RXN-9142.c, rxn25387; dG'0 -13.5 +/- 0.7 kcal/mol (eQuilibrator); MetaCyc RXN-9142
validone => 2 H+ + valienone
  RXN-9143.c, rxn25388; dG'0 -14.8 +/- 0.7 kcal/mol (eQuilibrator); MetaCyc RXN-9143; not balanced as written (CI:-2)
ATP + validone <=> ADP + H+ + validone-7-phosphate
  RXN-9145.c, rxn25390; dG'0 -2.7 +/- 0.4 kcal/mol (eQuilibrator); MetaCyc RXN-9145; Rhea 49424, 49425, 49426, 49427
validone-7-phosphate => 2 H+ + valienone-7-phosphate
  RXN-9146.c, rxn25391; dG'0 -14.8 +/- 0.7 kcal/mol (eQuilibrator); MetaCyc RXN-9146; not balanced as written (CI:-2)
validoxylamine A => valienone-7-phosphate + validone-7-phosphate
  RXN-9147.c, rxn25392; MetaCyc RXN-9147; not balanced as written (MI:H:5/N:1/O:-8/P:-2|CI:4)
validoxylamine A + UDP-GLUCOSE <=> UDP + Valimon
  RXN-9148.c, rxn25393; MetaCyc RXN-9148
2 H2O + TCE => 5 H+ + Trichloroacetate
  RXN-9149.c, rxn25395; MetaCyc RXN-9149; not balanced as written (CI:4)
Dichloroacetate => Oxalate
  RXN-9152.c, rxn25397; MetaCyc RXN-9152; not balanced as written (MI:Cl:-2/H:-1/O:2|CI:-1)
H2O + TCE <=> Trichloroethanol
  RXN-9153.c, rxn25398; MetaCyc RXN-9153
Trichloroethanol + UDP-GLUCOSE <=> UDP + H+ + trichloroethanol glucoside
  RXN-9154.c, rxn25399; dG'0 -3.6 +/- 0.5 kcal/mol (eQuilibrator); MetaCyc RXN-9154
H+ + CDP-4-dehydro-3,6-dideoxy-D-glucose + NADH-P-OR-NOP <=> CDPparatose + NAD-P-OR-NOP
  RXN-9159.c, rxn25403; MetaCyc RXN-9159
unknown isoflavone <=> dalpatein 7-O-beta-D-apiofuranosyl-(1->6)-beta-D-glucopyranoside
  RXN-9164.c, rxn25408; MetaCyc RXN-9164; not balanced as written (CPDFORMERROR)
unknown isoflavone <=> dalcochinin glucoside
  RXN-9165.c, rxn25409; MetaCyc RXN-9165; not balanced as written (CPDFORMERROR)
unknown isoflavone <=> 7-beta-D-apiofuranosyl-(1->6)-beta-D-glucopyranosyloxy) isoflavonoid
  RXN-9166.c, rxn25410; MetaCyc RXN-9166; not balanced as written (CPDFORMERROR)
2-Oxobutyrate => 5-hydroxy-2-oxopentanoate
  RXN-9167.c, rxn25411; dG'0 -34.6 +/- 1.0 kcal/mol (Group contribution); MetaCyc RXN-9167; not balanced as written (MI:C:1/H:2/O:1)
5-hydroxy-2-oxopentanoate <=> H2O + 2-keto-4-pentenoate
  RXN-9168.c, rxn25412; dG'0 0.1 +/- 0.5 kcal/mol (eQuilibrator); MetaCyc RXN-9168
2-oxopenta-3,4-dienoate <=> 2-(2-methylidenecyclopropyl)-2-oxoacetate
  RXN-9170.c, rxn25414; MetaCyc RXN-9170; not balanced as written (MI:C:1/H:2)
2-hydroxy-3-(2-methylidenecyclopropyl)butanedioic acid => 2 H+ + 2-(2-methylidenecyclopropyl)-3-oxobutanedioic acid
  RXN-9173.c, rxn25417; dG'0 -7.1 +/- 0.5 kcal/mol (eQuilibrator); MetaCyc RXN-9173; not balanced as written (CI:2)